Pathway: protoporphyrin-IX biosynthesis
Organism: Gloeobacter violaceus (strain ATCC 29082 / PCC 7421)

Class: Porphyrin-containing compound metabolism

Sub-pathway: 5-aminolevulinate from L-glutamyl-tRNA(Glu)
Step 1 of 2: Glutamyl-tRNA reductase, gene hemA (glr1218), UniProt Q7NLA8, EC 1.2.1.70
  (S)-4-amino-5-oxopentanoate + tRNA(Glu) + NADP(+) = L-glutamyl-tRNA(Glu) + NADPH + H(+) [RHEA:12344]
  Function: Catalyzes the NADPH-dependent reduction of glutamyl-tRNA(Glu) to glutamate 1-semialdehyde (GSA).
  Evidence for the pathway: by sequence model
Step 2 of 2: Glutamate-1-semialdehyde 2,1-aminomutase, gene hemL (glr0071), UniProt Q7NPI4, EC 5.4.3.8
  (S)-4-amino-5-oxopentanoate = 5-aminolevulinate [RHEA:14265]
  Cofactors: pyridoxal 5'-phosphate
  Location: Cytoplasm
  Evidence for the pathway: by sequence model

Sub-pathway: coproporphyrinogen-III from 5-aminolevulinate
Step 2 of 4: Porphobilinogen deaminase, gene hemC (glr3212), UniProt Q7NGF7, EC 2.5.1.61
  4 porphobilinogen + H2O = hydroxymethylbilane + 4 NH4(+) [RHEA:13185]
  Cofactors: dipyrromethane
  Evidence for the pathway: by sequence model
Step 4 of 4: Uroporphyrinogen decarboxylase, gene hemE (gll3877), UniProt Q7NEK2, EC 4.1.1.37
  uroporphyrinogen III + 4 H(+) = coproporphyrinogen III + 4 CO2 [RHEA:19865]
  Location: Cytoplasm
  Evidence for the pathway: by sequence model

Sub-pathway: protoporphyrinogen-IX from coproporphyrinogen-III (O2 route)
Step 1 of 1: Oxygen-dependent coproporphyrinogen-III oxidase, gene hemF (gll3876), UniProt Q7NEK3, EC 1.3.3.3
  coproporphyrinogen III + O2 + 2 H(+) = protoporphyrinogen IX + 2 CO2 + 2 H2O [RHEA:18257]
  Cofactors: a divalent metal cation
  Location: Cytoplasm
  Function: Involved in the heme and chlorophyll biosynthesis. Catalyzes the aerobic oxidative decarboxylation of propionate groups of rings A and B of coproporphyrinogen-III to yield the vinyl groups in protoporphyrinogen-IX.
  Evidence for the pathway: by sequence model
